Organism: Bacillus subtilis 168
Source: SubtiWiki functional category

Genes and their functions:
- aimA (BSU_02120): low affinity uptake of serine, glutamate, asparagine, glycine, alanine, and beta-alanine
   product: amino acid importer A
   reaction: uptake of serine [PMID 32743959], glutamate [PMID 33481774], asparagine [PMID 38193659], glycine [PMID 38470260], diaminopropionate [PMID 38470260], alanine [PMID 38470260], and beta-alanine [PMID 38470260] (symport with H+)
   kinetics: KS for glutamate:; - 3.2 mM (at external KCl concentration of 0.1 mM) [PMID 33481774]; - 2.3 mM (at external KCl concentration of 5 mM) [PMID 33481774]
   localization: membrane [PMID 18763711]
- ansA (BSU_23580): asparagine degradation
   product: L-asparaginase
   EC: 3.5.1.1
   reaction: H2O + L-asparagine => L-aspartate + NH4+ (according to UniProt)
- ansB (BSU_23570): aspartate degradation
   product: L-aspartase
   EC: 4.3.1.1
   reaction: L-aspartate => fumarate + NH4+ (according to UniProt)
- ansR (BSU_23590): negative regulation of the ansA-ansB operon
   product: transcriptional regulator (Xre family)
   localization: cytoplasm (according to Swiss-Prot)
- ansZ (BSU_02690): utilization of asparagine
   product: L-asparaginase
   EC: 3.5.1.1
   reaction: H2O + L-asparagine => L-aspartate + NH4+(according to UniProt)
- bcaP (BSU_09460): uptake of branched-chain amino acids, threonine, serine, and asparagine
   product: amino acid transporter
   reaction: high affinity uptake of isoleucine and valine [PMID 25645558], (symport with H+); uptake of threonine [PMID 32743959], (symport with H+); uptake of serine [PMID 32743959], (symport with H+); uptake of asparagine [PMID 38193659], (symport with H+); uptake of diaminopropionic acid [PMID 38470260], (symport with H+)
   localization: cell membrane [PMID 18763711]
- yveA (BSU_34470): unknown
   product: similar to aspartate/ glutamate transporter
   localization: cell membrane (according to UniProt)

This is the category Utilization of asparagine/ aspartate

Parent categories: Metabolism > Amino acid/ nitrogen metabolism > Utilization of amino acids
